Membrane Trafficking (part 3 of 3)
KEGG BRITE hierarchy ko04131

Endoplasmic reticulum (ER) - Golgi transport:
    K20462 OSBP2, ORP4; oxysterol-binding protein 2
    K20174 OSBPL1_2, ORP1_2; oxysterol-binding protein-related protein 1/2
    K20463 OSBPL3_6_7, ORP3_6_7; oxysterol-binding protein-related protein 3/6/7
    K20464 OSBPL5, ORP5; oxysterol-binding protein-related protein 5
    K22285 OSBPL8, ORP8; oxysterol-binding protein-related protein 8
    K20465 OSBPL9_10_11, ORP9_10_11; oxysterol-binding protein-related protein 9/10/11
  FXYD proteins
    K13360 FXYD1, PLM; FXYD domain-containing ion transport regulator 1
    K13364 FXYD7; FXYD domain-containing ion transport regulator 7
  YIPF proteins
    K22940 YIPF1_2; protein YIPF1/2
    K22941 YIPF3, KLIP1; protein YIPF3
    K22942 YIPF4; protein YIPF4
    K20363 YIPF5_7, YIP1; protein YIPF5/7
    K22943 YIPF6; protein YIPF6
  ER membrane protein complex
    K23562 EMC1; ER membrane protein complex subunit 1
    K23563 EMC2, TTC35; ER membrane protein complex subunit 2
    K23564 EMC3, TMEM111; ER membrane protein complex subunit 3
    K23565 EMC4, TMEM85; ER membrane protein complex subunit 4
    K23566 MMGT1, EMG5; membrane magnesium transporter 1
    K23567 EMC6, TMEM93; ER membrane protein complex subunit 6
    K23568 EMC7; ER membrane protein complex subunit 7
    K23569 EMC8_9; ER membrane protein complex subunit 8/9
    K23570 EMC10; ER membrane protein complex subunit 10
  SEC61 complex
    K10956 SEC61A; protein transport protein SEC61 subunit alpha
    K09481 SEC61B, SBH2; protein transport protein SEC61 subunit beta
    K07342 SEC61G, SSS1, secE; protein transport protein SEC61 subunit gamma and related proteins
  TRAP complex
    K13249 SSR1; translocon-associated protein subunit alpha
    K13250 SSR2; translocon-associated protein subunit beta
    K13251 SSR3; translocon-associated protein subunit gamma
    K04571 SSR4; translocon-associated protein subunit delta
  Multi-pass translocon (MPT) complex
    K21891 TMCO1; calcium load-activated calcium channel
    K26496 RAB5IF; GEL complex subunit OPTI
    K24962 CCDC47; PAT complex subunit CCDC47
    K24963 WDR83OS; PAT complex subunit Asterix
    K26498 TMEM147; BOS complex subunit TMEM147
    K26499 NCLN; BOS complex subunit NCLN
    K26500 NOMO1_2_3; BOS complex subunit NOMO
  Post-GPI attachment to proteins factors (PGAP)
    K05294 PGAP1; GPI inositol-deacylase [EC:3.-.-.-]
    K23552 PGAP2; post-GPI attachment to proteins factor 2
    K23553 PGAP3, PER1; post-GPI attachment to proteins factor 3
    K26235 PGAP4, TMEM246; post-GPI attachment to proteins factor 4
    K23362 MPPE1, PGAP5, CDC1; ethanolamine phosphate phosphodiesterase [EC:3.1.-.-]
  Others
    K19998 SCFD1, SLY1; sec1 family domain-containing protein 1
    K19934 SDF4; calcium-binding protein
    K20479 WHAMM; WASP homolog-associated protein with actin, membranes and microtubules
    K19872 FKTN; fukutin [EC:2.7.8.-]
    K19873 FKRP; fukutin-related protein [EC:2.7.8.-]
    K21957 FAM20A; pseudokinase FAM20A
    K20825 FAM20B; glycosaminoglycan xylosylkinase [EC:2.7.1.-]
    K21958 FAM20C; extracellular serine/threonine protein kinase FAM20C [EC:2.7.11.1]
    K19874 SEPN1; selenoprotein N
    K20392 PRAF2; PRA1 family protein 2
    K20393 ARL6IP5, PRAF3; PRA1 family protein 3
    K24864 ARL6IP1; ADP-ribosylation factor-like protein 6-interacting protein 1
    K20724 TMEM33; transmembrane protein 33
    K20721 RTN1; reticulon-1
    K20722 RTN2; reticulon-2
    K20723 RTN3; reticulon-3
    K20720 RTN4; reticulon-4
    K29083 RTNLB; reticulon-like protein B
    K23554 GRAMD4; GRAM domain-containing protein 4
    K23555 LMF1; lipase maturation factor 1
    K06096 VAPA; vesicle-associated membrane protein-associated protein A
    K29033 MOSPD2; motile sperm domain-containing protein 2
    K21413 ANKS1; ankyrin repeat and SAM domain-containing protein 1
    K21414 ANKS4B, HARP; ankyrin repeat and SAM domain-containing protein 4B
    K21848 ARV1; lipid intermediate transporter
    K21849 KEG1; beta-1,6-glucan synthesis-associated protein KEG1
    K21850 KRE6; beta-glucan synthesis-associated protein KRE6
    K15620 GOLPH3, GPP34; Golgi phosphoprotein 3
    K22128 PIEZO1_2, FAM38; piezo-type mechanosensitive ion channel component 1/2
    K22556 MANF, ARMET; mesencephalic astrocyte-derived neurotrophic factor
    K22697 SAMD8; ceramide phosphoethanolamine synthase / phosphatidylethanolamine phospholipase C [EC:2.7.8.48 3.1.4.62]
    K17339 ATL; atlastin [EC:3.6.5.-]
    K23292 LNPK; endoplasmic reticulum junction formation protein lunapark
    K28793 TMCC; transmembrane and coiled-coil domains protein
    K13254 SPAST; spastin [EC:5.6.1.1]
    K12360 CLN8; ceroid-lipofuscinosis neuronal protein 8
    K23951 DYM; dymeclin
    K28900 PITPNA_B; phosphatidylinositol transfer class I subfamily
    K24069 PITPNM; phosphatidylinositol transfer class IIA subfamily
    K24996 STEEP1; STING ER exit protein
    K25381 FRRS1L; DOMON domain-contaning protein FRRS1L
    K25789 JAGN; protein jagunal
    K29103 PAQR3; progestin and adipoQ receptor family member 3
    K26681 INSIG; insulin-induced protein
    K26682 SCAP; sterol regulatory element-binding protein cleavage-activating protein
    K07197 SREBP1, SREBF1; sterol regulatory element-binding transcription factor 1
    K09107 SREBP2, SREBF2; sterol regulatory element-binding transcription factor 2
    K28167 SPRING1; SREBP regulating gene protein
    K26683 GOLT1, GOT1; vesicle transport protein GOT1
    K27761 GIMAP4; GTPase IMAP family member 4
    K28402 FAM8A1; protein FAM8A1
    K28439 TMEM39; transmembrane protein 39
    K29086 SAYSD1; SAYSvFN domain-containing protein 1
    K28681 PVA, VAP27; plant VAMP family protein
    K22698 SEY1; protein SEY1 [EC:3.6.5.-]
    K29087 NVJ2; nucleus-vacuole junction protein 2

Autophagy:
Autophagosome formation proteins
  ULK complex
    K21357 ULK1; serine/threonine-protein kinase ULK1 [EC:2.7.11.1]
    K08331 ATG13; autophagy-related protein 13
    K17589 RB1CC1; RB1-inducible coiled-coil protein 1
    K19730 ATG101; autophagy-related protein 101
  Atg1 complex
    K08269 ULK2, ATG1; serine/threonine-protein kinase ULK2 [EC:2.7.11.1]
    K08331 ATG13; autophagy-related protein 13
    K08329 ATG17; autophagy-related protein 17
    K21143 ATG29; autophagy-related protein 29
    K21144 ATG31; autophagy-related protein 31
  PI3K complex
    K00914 PIK3C3, VPS34; phosphatidylinositol 3-kinase [EC:2.7.1.137]
    K08333 PIK3R4, VPS15; phosphoinositide-3-kinase, regulatory subunit 4 [EC:2.7.11.1]
    K17889 ATG14L, ATG14; beclin 1-associated autophagy-related key regulator
    K08335 ATG14; autophagy-related protein 14
    K08334 BECN, VPS30, ATG6; beclin
    K21246 NRBF2; nuclear receptor-binding factor 2
    K21145 ATG38; autophagy-related protein 38
  ATG9 transmembrane protein
    K17907 ATG9; autophagy-related protein 9
  Atg18-Atg2 complex
    K17908 WIPI1_2, ATG18; autophagy-related protein 18
    K17906 ATG2; autophagy-related protein 2
  Atg12 conjugation proteins
    K08336 ATG12; ubiquitin-like protein ATG12
    K08337 ATG7; ubiquitin-like modifier-activating enzyme ATG7
    K17888 ATG10L, ATG10; ubiquitin-like-conjugating enzyme ATG10
    K08338 ATG10; ubiquitin-like-conjugating enzyme ATG10
    K08339 ATG5; autophagy-related protein 5
    K17890 ATG16L1; autophagy-related protein 16-1
    K20868 ATG16L2; autophagy-related protein 16-2
    K08340 ATG16; autophagy-related protein 16
  Atg8 conjugation proteins
    K08341 GABARAP, ATG8, LC3; GABA(A) receptor-associated protein
    K08342 ATG4; cysteine protease ATG4 [EC:3.4.22.-]
    K08337 ATG7; ubiquitin-like modifier-activating enzyme ATG7
    K08343 ATG3; ubiquitin-like-conjugating enzyme ATG3
    K23880 RETREG; reticulophagy regulator
    K24181 LRBA; lipopolysaccharide-responsive and beige-like anchor protein
Cytoplasm to vacuolar targeting (CVT) pathway
  Selective cargos
    K01268 LAP4; aminopeptidase I [EC:3.4.11.22]
    K01191 MAN2C1; alpha-mannosidase [EC:3.2.1.24]
    K01267 DNPEP; aspartyl aminopeptidase [EC:3.4.11.21]
  Cargo receptors
    K21997 ATG19_34; autophagy-related protein 19/34
  Scaffold protein
    K08330 ATG11; autophagy-related protein 11
  Other Cvt associated proteins
    K21996 SNX41_42; sorting nexin-41/42
    K17919 SNX4; sorting nexin-4
    K17900 ATG15, AUT5; lipase ATG15 [EC:3.1.1.3]
    K17909 ATG23; autophagy-related protein 23
    K21141 ATG27; autophagy-related protein 27
    K08332 VAC8; vacuolar protein 8
Mitophagy
  Cargo receptors
    K14381 SQSTM1; sequestosome 1
    K15464 BNIP3; BCL2/adenovirus E1B 19 kDa protein-interacting protein 3
    K15465 BNIP3L; BCL2/adenovirus E1B 19 kDa protein-interacting protein 3-like
    K17984 ATG32; autophagy-related protein 32
  Scaffold proteins
    K08330 ATG11; autophagy-related protein 11
  PINK1-Parkin associated proteins
    K05688 PINK1; PTEN induced putative kinase 1 [EC:2.7.11.1]
    K04556 PARK2; parkin [EC:2.3.2.31]
    K06030 MFN2, FZO1; mitofusin 2 [EC:3.6.5.-]
    K11981 RNF41, NRDP1; E3 ubiquitin-protein ligase NRDP1 [EC:2.3.2.27]
    K19513 CLEC16A; protein CLEC16A
    K21347 TAX1BP1; Tax1-binding protein 1
    K19946 OPTN, FIP2; optineurin
    K17987 NBR1; next to BRCA1 gene 1 protein
    K17985 AMBRA1; activating molecule in BECN1-regulated autophagy protein 1
  Other mitophagy associated proteins
    K00844 HK; hexokinase [EC:2.7.1.1]
    K09558 BAG4; BCL2-associated athanogene 4
    K22255 ATPIF1; ATPase inhibitor, mitochondrial
    K04678 SMURF; E3 ubiquitin ligase SMURF1/2 [EC:2.3.2.26]
    K07197 SREBP1, SREBF1; sterol regulatory element-binding transcription factor 1
    K10260 FBXW7, SEL10; F-box and WD-40 domain protein 7
    K22256 SIAH3; seven in absentia homolog 3
    K21343 USP15; ubiquitin carboxyl-terminal hydrolase 15 [EC:3.4.19.12]
    K11851 USP30; ubiquitin carboxyl-terminal hydrolase 30 [EC:3.4.19.12]
    K17771 TOM7; mitochondrial import receptor subunit TOM7
    K22257 SPATA18; mitochondria-eating protein
    K17986 FUNDC1; FUN14 domain-containing protein 1
    K24308 FUNDC2; FUN14 domain-containing protein 2
    K10435 MAP1LC; microtubule-associated protein 1 light chain
    K19717 ATG33; autophagy-related protein 33
Pexophagy
  Selective cargos
    K13336 PEX3; peroxin-3
    K13343 PEX14; peroxin-14
  Cargo receptors
    K14381 SQSTM1; sequestosome 1
    K22258 ATG36; autophagy-related protein 36
    K22259 ATG30; autophagy-related protein 30
  Other pexophagy associated proteins
    K17987 NBR1; next to BRCA1 gene 1 protein
    K09095 HIF2A, EPAS1; hypoxia-inducible factor 2 alpha
    K27288 ACBD4_5; acyl-CoA-binding domain-containing protein 4/5
    K13338 PEX1; peroxin-1 [EC:3.6.4.-]
    K13339 PEX6, PXAAA1; peroxin-6 [EC:3.6.4.-]
    K22260 PEX15; peroxin-15
Aggrephagy
  Cargo receptors
    K14381 SQSTM1; sequestosome 1
    K17987 NBR1; next to BRCA1 gene 1 protein
    K22261 SEPA1; protein sepa-1
  Scaffold proteins
    K22262 WDFY3, ALFY; WD repeat and FYVE domain-containing protein 3
    K22263 EPG2; ectopic P granules protein 2
  Other aggrephagy associated proteins
    K13525 VCP, CDC48; transitional endoplasmic reticulum ATPase
    K04556 PARK2; parkin [EC:2.3.2.31]
    K11407 HDAC6; histone deacetylase 6 [EC:3.5.1.98]
    K09561 STUB1, CHIP; STIP1 homology and U-box containing protein 1 [EC:2.3.2.27]
    K09557 BAG3; BCL2-associated athanogene 3
    K08879 HSPB8; heat shock protein beta-8
Xenophagy
  Cargo receptors
    K14381 SQSTM1; sequestosome 1
    K21348 CALCOCO2, NDP52; calcium-binding and coiled-coil domain-containing protein 2
    K19946 OPTN, FIP2; optineurin
    K17987 NBR1; next to BRCA1 gene 1 protein
    K21347 TAX1BP1; Tax1-binding protein 1
  Other xenophagy associated proteins
    K05410 TBK1; TANK-binding kinase 1 [EC:2.7.11.10]
    K07902 RAB8B; Ras-related protein Rab-8B
    K10641 LRSAM1; E3 ubiquitin-protein ligase LRSAM1 [EC:2.3.2.27]
    K04556 PARK2; parkin [EC:2.3.2.31]
    K12654 STING1, TMEM173, MITA; stimulator of interferon genes protein
    K06832 LGALS8; galectin-8
ER-phagy
  ER-phagy recepters
    K23880 RETREG; reticulophagy regulator
    K28115 CCPG1; cell cycle progression protein 1
    K28116 CDK5RAP3; CDK5 regulatory subunit-associated protein 3
    K14381 SQSTM1; sequestosome 1
    K20723 RTN3; reticulon-3
    K12275 SEC62; translocation protein SEC62
    K17339 ATL; atlastin [EC:3.6.5.-]
    K28117 TEX264; testis-expressed protein 264
    K25828 CALCOCO1; calcium-binding and coiled-coil domain-containing protein 1
    K28118 ATG40; autophagy-related protein 40
    K28119 ATG39; autophagy-related protein 39
  Other ER-phagy associated proteins
    K08054 CANX; calnexin
    K23344 DDRGK1; DDRGK domain-containing protein 1
    K22755 UFL1; E3 UFM1-protein ligase 1 [EC:2.3.2.-]
    K12003 TRIM13; tripartite motif-containing protein 13 [EC:2.3.2.27]
    K17278 PGRMC1_2; membrane-associated progesterone receptor component
    K06096 VAPA; vesicle-associated membrane protein-associated protein A
    K10707 VAPB, ALS8; vesicle-associated membrane protein-associated protein B
  ER stress-related proteins
    K09490 HSPA5, BIP; endoplasmic reticulum chaperone BiP [EC:5.6.1.10]
    K09487 HSP90B, TRA1; heat shock protein 90kDa beta
    K09027 XBP1; X box-binding protein 1
    K03237 EIF2S1; translation initiation factor 2 subunit 1
    K22188 CLCC1; chloride channel CLIC-like protein 1
    K28120 PIGBOS1; protein PIGBOS1
    K14009 BCAP31, BAP31; B-cell receptor-associated protein 31
    K29039 CDIP1; cell death-inducing p53-target protein 1
Chaperone mediated autophagy (CMA)
  Selective cargos
    K01623 ALDO; fructose-bisphosphate aldolase, class I [EC:4.1.2.13]
    K17091 ANXA1; annexin A1
    K17092 ANXA2; annexin A2
    K17093 ANXA4; annexin A4
    K17094 ANXA6; annexin A6
    K14454 GOT1, AAT2; aspartate aminotransferase, cytoplasmic [EC:2.6.1.1]
    K04379 FOS; proto-oncogene protein c-fos
    K17277 EPS8; epidermal growth factor receptor kinase substrate 8
    K00134 GAPDH, gapA; glyceraldehyde 3-phosphate dehydrogenase (phosphorylating) [EC:1.2.1.12]
    K13823 HBB; hemoglobin subunit beta
    K04734 NFKBIA; NF-kappa-B inhibitor alpha
    K09262 MEF2D; MADS-box transcription enhancer factor 2D
    K03910 A2M; alpha-2-macroglobulin
    K15608 PAX2; paired box protein 2
    K01834 PGAM, gpmA; 2,3-bisphosphoglycerate-dependent phosphoglycerate mutase [EC:5.4.2.11]
    K00873 PK, pyk; pyruvate kinase [EC:2.7.1.40]
    K17901 RCAN1, MCIP1; calcipressin-1
    K01168 RNASE1_2; pancreatic ribonuclease [EC:4.6.1.18]
    K04380 MAPT, TAU; microtubule-associated protein tau
    K04523 UBQLN, DSK2; ubiquilin
  Cargo receptors
    K06528 LAMP1_2, CD107; lysosomal-associated membrane protein 1/2
  Chaperones
    K03283 HSPA1_6_8; heat shock 70kDa protein 1/6/8
    K26598 HSPA2; heat shock 70kDa protein 2
    K04079 HSP90A, htpG; molecular chaperone HtpG
  Co-chaperones
    K09555 BAG1; BCL2-associated athanogene 1
    K09560 ST13; suppressor of tumorigenicity protein 13
    K09502 DNAJA1; DnaJ homolog subfamily A member 1
  Other CMA associated proteins
    K05640 GFAP; glial fibrillary acidic protein
    K03231 EEF1A; elongation factor 1-alpha
    K13289 CTSA, CPY; cathepsin A (carboxypeptidase C) [EC:3.4.16.5]
Other autophagy associated proteins
  RNautophagy/DNautophagy
    K26112 SIDT2; SID1 transmembrane family member 2
    K06528 LAMP1_2, CD107; lysosomal-associated membrane protein 1/2
  Micronucleophagy
    K22264 NVJ1; nucleus-vacuole junction protein 1
    K08332 VAC8; vacuolar protein 8
  Midbophagy
    K16456 CEP55; centrosomal protein CEP55
    K17987 NBR1; next to BRCA1 gene 1 protein
    K14381 SQSTM1; sequestosome 1
  Glycophagy
    K22267 STBD1; starch-binding domain-containing protein 1
  TRIM-directed selective autophagy
    K12803 MEFV; pyrin
    K01370 CASP1; caspase 1 [EC:3.4.22.36]
    K12798 NLRP1, CARD7; NACHT, LRR and PYD domains-containing protein 1
    K12800 NLRP3, PYPAF1; NACHT, LRR and PYD domains-containing protein 3
    K10651 TRIM21, SSA1; tripartite motif-containing protein 21 [EC:2.3.2.27]
    K05411 IRF3; interferon regulatory factor 3
  ER-mitochondria tethering complex
    K10707 VAPB, ALS8; vesicle-associated membrane protein-associated protein B
    K23293 RMDN3, PTPIP51; regulator of microtubule dynamics protein 3
    K29032 MOSPD1_3; motile sperm domain-containing protein 1/3
    K29033 MOSPD2; motile sperm domain-containing protein 2
    K23294 PACS2; phosphofurin acidic cluster sorting protein 2
    K06030 MFN2, FZO1; mitofusin 2 [EC:3.6.5.-]
  mTORC1 complex
    K07203 MTOR, FRAP, TOR; serine/threonine-protein kinase mTOR [EC:2.7.11.1]
    K08266 MLST8, GBL; target of rapamycin complex subunit LST8
    K20402 DEPTOR; DEP domain-containing mTOR-interacting protein
    K07204 RAPTOR; regulatory associated protein of mTOR
    K16184 AKT1S1, PRAS40; proline-rich AKT1 substrate 1
    K25579 TCO89; target of rapamycin complex 1 subunit TCO89
  mTORC2 complex
    K07203 MTOR, FRAP, TOR; serine/threonine-protein kinase mTOR [EC:2.7.11.1]
    K08266 MLST8, GBL; target of rapamycin complex subunit LST8
    K20402 DEPTOR; DEP domain-containing mTOR-interacting protein
    K20410 MAPKAP1, SIN1, AVO1; target of rapamycin complex 2 subunit MAPKAP1/AVO1
    K08267 RICTOR; rapamycin-insensitive companion of mTOR
    K20411 PRR5, PROTOR; proline-rich protein 5
    K25576 AVO2; target of rapamycin complex 2 subunit AVO2
    K25577 BIT61_2; target of rapamycin complex 2 subunit BIT61/BIT2
  SEACIT/GATOR1 complex
    K20404 DEPDC5, SEA1; SEA/GATOR complex protein SEA1/DEPDC5
    K20405 NPRL2, NPR2; nitrogen permease regulator 2
    K20406 NPRL3, NPR3; nitrogen permease regulator 3
  SEACAT/GATOR2 complex
    K20408 WDR24, SEA2; SEA/GATOR complex protein SEA2/WDR24
    K20409 WDR59, SEA3; SEA/GATOR complex protein SEA3/WDR59
    K20407 MIOS, MIO, SEA4; SEA/GATOR complex protein SEA4/MIOS
    K14299 SEH1; nucleoporin SEH1
    K14004 SEC13; protein transport protein SEC13
  KICSTOR complex
    K23295 KPTN; KICSTOR complex protein kaptin
    K23296 ITFG2; KICSTOR complex protein ITFG2
    K23297 C12ORF66; KICSTOR complex protein C12orf66
    K23298 SZT2; KICSTOR complex protein SZT2
  Rab GTPases
    K07874 RAB1A; Ras-related protein Rab-1A
    K07875 RAB1B; Ras-related protein Rab-1B
    K07901 RAB8A, MEL; Ras-related protein Rab-8A
    K07925 RAB39B; Ras-related protein Rab-39B
  Rab associated proteins
    K23609 C9ORF72; guanine nucleotide exchange protein C9orf72
    K23610 WDR41; WD repeat-containing protein 41
    K23611 SMCR8; guanine nucleotide exchange protein SMCR8
  Others
    K07198 PRKAA, AMPK; 5'-AMP-activated protein kinase, catalytic alpha subunit [EC:2.7.11.31]
    K04382 PPP2C; serine/threonine-protein phosphatase 2A catalytic subunit [EC:3.1.3.16]
    K17606 IGBP1, TAP42; immunoglobulin-binding protein 1
    K17988 TECPR1; tectonin beta-propeller repeat-containing protein 1
    K17603 ZFYVE1; zinc finger FYVE domain-containing protein 1
    K22265 NLRP4; NACHT, LRR and PYD domains-containing protein 4
    K22266 NLRP10; NACHT, LRR and PYD domains-containing protein 10
    K21249 UVRAG; UV radiation resistance-associated gene protein
    K25948 RUBCNL; protein associated with UVRAG as autophagy enhancer
    K19330 RUBCN; run domain Beclin-1 interacting and cysteine-rich containing protein
    K06902 UMF1; MFS transporter, UMF1 family
    K14209 SLC36A, PAT; solute carrier family 36 (proton-coupled amino acid transporter)
    K06819 NRP2; neuropilin 2
    K23299 WDFY1; WD repeat and FYVE domain-containing protein 1
    K24777 WDFY4; WD repeat and FYVE domain-containing protein 4
    K22991 WDR45, WIPI4, WIPI3; WD repeat-containing protein 45
    K23881 TECPR2; tectonin beta-propeller repeat-containing protein 2
    K23882 CISD2; CDGSH iron-sulfur domain-containing protein 2
    K23883 EPG5; ectopic P granules protein 5
    K23884 WAC; WW domain-containing adapter protein with coiled-coil
    K23952 VMA21; vacuolar ATPase assembly integral membrane protein VMA21
    K24045 JMY; junction-mediating and -regulatory protein
    K24928 TTC5; tetratricopeptide repeat protein 5
    K25663 FEZ1; fasciculation and elongation protein zeta-1
    K25668 FEZ2; fasciculation and elongation protein zeta-2
    K25949 CCDC50; coiled-coil domain-containing protein 50
    K26231 GPRASP1; G-protein coupled receptor-associated sorting protein 1
    K26232 DDIT4L, CHRB; DNA damage-inducible transcript 4-like protein
    K27309 TMEM59; transmembrane protein 59
    K28394 TMEM74; transmembrane protein 74
    K24550 BCAS3; breast carcinoma-amplified sequence 3
    K27411 PHAF1; phagosome assembly factor 1
    K27476 PHF23; PHD finger protein 23
    K27569 EVA1; protein eva-1
    K27570 DAP; death-associated protein 1
    K27762 GIMAP6; GTPase IMAP family member 6
    K28938 IRGQ; immunity-related GTPase family Q protein
    K29174 DEF8; differentially expressed in FDCP 8

Others:
NADPH oxidases (Nox) and associated proteins
  NADPH oxidases
    K08008 NOX1, MOX1; NADPH oxidase 1
    K21421 CYBB, NOX2, GP91; NADPH oxidase 2 [EC:1.-.-.-]
    K21422 NOX3, MOX2; NADPH oxidase 3 [EC:1.6.3.-]
    K21424 NOX5; NADPH oxidase 5 [EC:1.6.3.-]
    K13411 DUOX, THOX; dual oxidase [EC:1.6.3.1 1.11.1.-]
  Nox associated proteins
    K08009 CYBA, P22PHOX; cytochrome b-245, alpha polypeptide
    K08011 NCF1, P47PHOX; neutrophil cytosolic factor 1
    K08010 NCF2, P67PHOX; neutrophil cytosolic factor 2
    K08012 NCF4, P40PHOX; neutrophil cytosolic factor 4
    K04392 RAC1; Ras-related C3 botulinum toxin substrate 1
    K21432 NOXA1; NADPH oxidase activator 1
    K17934 NOXO1, SNX28; NADPH oxidase organizer 1
    K17233 DUOXA1; dual oxidase maturation factor 1
    K17232 DUOXA2; dual oxidase maturation factor 2
    K24032 SH3PXD2; SH3 and PX domain-containing protein 2
    K28845 TXNDC11; thioredoxin domain-containing protein 11
Actin-binding proteins
  Myosins
    K10356 MYO1; myosin I
    K10357 MYO5; myosin V
    K10358 MYO6; myosin VI
    K10359 MYO7A, USH1B; myosin VIIa
    K21868 MYO7B; myosin VIIb
    K10362 MYO18; myosin XVIII
  Arp2/3 complex
    K05757 ARPC1A_B; actin related protein 2/3 complex, subunit 1A/1B
    K05758 ARPC2; actin related protein 2/3 complex, subunit 2
    K05756 ARPC3; actin related protein 2/3 complex, subunit 3
    K05755 ARPC4; actin related protein 2/3 complex, subunit 4
    K05754 ARPC5; actin related protein 2/3 complex, subunit 5
    K17260 ACTR2, ARP2; actin-related protein 2
    K18584 ACTR3, ARP3; actin-related protein 3
  Nucleation-promoting factors (NPFs)
    K05747 WAS; Wiskott-Aldrich syndrome protein
    K23612 WASL; neural Wiskott-Aldrich syndrome protein
    K19475 WIPF; WAS/WASL-interacting protein
    K20479 WHAMM; WASP homolog-associated protein with actin, membranes and microtubules
    K20493 LRRC16, CARMIL; leucine-rich repeat-containing protein 16
    K06106 CTTN, EMS1; cortactin
    K20520 DBNL, ABP1; drebrin-like protein
    K20047 PAN1; actin cytoskeleton-regulatory complex protein PAN1
    K12562 AMPH; amphiphysin
    K12470 SH3KBP1, CIN85; SH3 domain-containing kinase-binding protein 1
    K20046 SLA1; actin cytoskeleton-regulatory complex protein SLA1
    K20521 BBC1, MTI1; myosin tail region-interacting protein MTI1
    K20522 LSB1_2; LAS seventeen-binding protein 1/2
    K20523 SH3YL1; SH3 domain-containing YSC84-like protein 1
    K20524 LSB5; LAS seventeen-binding protein 5
    K13711 PI4K2; phosphatidylinositol 4-kinase type 2 [EC:2.7.1.67]
  Others
    K05759 PFN; profilin
    K05765 CFL; cofilin
    K17261 CAP1_2, SRV2; adenylyl cyclase-associated protein
    K10396 KIF5; kinesin family member 5 (plus-end-directed kinesin ATPase) [EC:5.6.1.3]
    K19875 MYOT; myotilin
    K12567 TTN; titin [EC:2.7.11.1]
    K21433 ANKRD1; ankyrin repeat domain-containing protein 1
    K21434 ANKRD2; ankyrin repeat domain-containing protein 2
    K21438 ANKRD23; ankyrin repeat domain-containing protein 23
    K19879 TCAP; telethonin
    K20526 TAGLN; transgelin
    K28976 PIP82; protein PIP82
Mucins
  Membrane bound mucins
    K06568 MUC1, CD227; mucin-1
    K22017 MUC4; mucin-4
    K22018 MUC3_12_17; mucin-3/12/17
    K17298 MUC13; mucin-13
    K22019 MUC15; mucin-15
    K16145 MUC16, CA125; mucin-16
    K22021 MUC20; mucin-20
    K22022 MUC21; mucin-21
    K24296 MUC22; mucin-22
  Secretory mucins
    K10955 MUC2; mucin-2
    K13908 MUC5; mucin-5
    K22023 MUC6_19; mucin-6/19
    K13909 MUC7, MG2; mucin-7
MARVEL domain-containing proteins
  K28038 CKLF; chemokine-like factor
  K28039 CMTM1; CKLF-like MARVEL transmembrane domain-containing protein 1
  K28040 CMTM2; CKLF-like MARVEL transmembrane domain-containing protein 2
  K28041 CMTM3; CKLF-like MARVEL transmembrane domain-containing protein 3
  K28042 CMTM4; CKLF-like MARVEL transmembrane domain-containing protein 4
  K28043 CMTM5; CKLF-like MARVEL transmembrane domain-containing protein 5
  K28044 CMTM6; CKLF-like MARVEL transmembrane domain-containing protein 6
  K28045 CMTM7; CKLF-like MARVEL transmembrane domain-containing protein 7
  K28046 CMTM8; CKLF-like MARVEL transmembrane domain-containing protein 8
  K28036 MAL2; protein MAL2
  K28037 MALL; MAL-like protein
  K28047 PLLP; plasmolipin
  K28048 PLP2; proteolipid protein 2
Specific organelles associated proteins
  Melanosome
    K07918 RAB32; Ras-related protein Rab-32
    K07923 RAB38; Ras-related protein Rab-38
    K20175 ANKRD27; ankyrin repeat domain-containing protein 27
    K21851 SGSM2, RUTBC1; small G protein signaling modulator 2
  Auto phagosome
    K07912 RAB24; Ras-related protein Rab-24
    K07919 RAB33A; Ras-related protein Rab-33A
    K07920 RAB33B; Ras-related protein Rab-33B
    K24799 TBC1D25; TBC1 domain family member 25
    K17890 ATG16L1; autophagy-related protein 16-1
    K20868 ATG16L2; autophagy-related protein 16-2
  Lipid droplets
    K07910 RAB18; Ras-related protein Rab-18
    K21407 APMAP; adipocyte plasma membrane-associated protein
    K27760 GIMAP2; GTPase IMAP family member 2
    K27773 GIMAP7; GTPase IMAP family member 7
    K19365 BSCL2; seipin
    K28099 FITM1; fat storage-inducing transmembrane protein 1
    K28100 FITM2; fat storage-inducing transmembrane protein 2 [EC:3.6.1.-]
    K28352 C18ORF32; UPF0729 protein C18orf32
  Mitochondrion
    K07918 RAB32; Ras-related protein Rab-32
Rho GTPase associated proteins
  Rho GTPase-activating proteins
    K08878 BCR1, BCR; breakpoint cluster region protein [EC:2.7.11.1]
    K20629 ABR; active breakpoint cluster region-related protein
    K18470 ARHGAP1, CDC42GAP; Rho GTPase-activating protein 1
    K20630 CHN1_2, ARHGAP2_3; chimaerin
    K20122 ARHGAP4; Rho GTPase-activating protein 4
    K13709 ARHGAP5; Rho GTPase-activating protein 5
    K20631 ARHGAP6; Rho GTPase-activating protein 6
    K20632 DLC; deleted in liver cancer protein
    K20633 ARHGAP8, BPGAP1; Rho GTPase-activating protein 8
    K20634 ARHGAP9; Rho GTPase-activating protein 9
    K13736 ARHGAP10; Rho GTPase-activating protein 10
    K20635 ARHGAP11; Rho GTPase-activating protein 11
    K20636 ARHGAP12_27; Rho GTPase-activating protein 12/27
    K07526 SRGAP; SLIT-ROBO Rho GTPase activating protein
    K20637 ARHGAP15; Rho GTPase-activating protein 15
    K20638 ARHGAP17, RICH1; Rho GTPase-activating protein 17
    K20639 ARHGAP18_28_40; Rho GTPase-activating protein 18/28/40
    K20640 ARHGAP19; Rho GTPase-activating protein 19
    K20641 ARHGAP20; Rho GTPase-activating protein 20
    K20315 ARHGAP21_23; Rho GTPase-activating protein 21/23
    K20642 ARHGAP22_24_25; Rho GTPase-activating protein 22/24/25
    K20071 ARHGAP26, GRAF; Rho GTPase-activating protein 26
    K20644 ARHGAP29; Rho GTPase-activating protein 29
    K20645 ARHGAP30; Rho GTPase-activating protein 30
    K20646 ARHGAP31, CDGAP; Rho GTPase-activating protein 31
    K20647 ARHGAP32; Rho GTPase-activating protein 32
    K17933 ARHGAP33, SNX26; Rho GTPase-activating protein 33
    K05732 ARHGAP35, GRLF1; glucocorticoid receptor DNA-binding factor 1
    K20648 ARHGAP36; Rho GTPase-activating protein 36
    K20649 ARHGAP39; Rho GTPase-activating protein 39
    K20650 OPHN1, ARHGAP41; oligophrenin-1
    K20651 ARHGAP42, GRAF3; Rho GTPase-activating protein 42
    K20652 SH3BP1, ARHGAP43; SH3-domain binding protein 1
    K21067 ARHGAP44, RICH2; Rho GTPase-activating protein 44
    K26415 ARHGAP45; Rho GTPase-activating protein 45
    K20653 GMIP, ARHGAP46; GEM interacting protein
    K20654 TAGAP, ARHGAP47; T-cell activation Rho GTPase-activating protein
    K20655 SYDE; Rho GTPase-activating protein SYDE
    K20643 RGD1; Rho GTPase-activating protein RGD1
    K18439 ARAP1; Arf-GAP with Rho-GAP domain, ANK repeat and PH domain-containing protein 1
    K18440 ARAP2; Arf-GAP with Rho-GAP domain, ANK repeat and PH domain-containing protein 2
    K12490 ARAP3; Arf-GAP with Rho-GAP domain, ANK repeat and PH domain-containing protein 3
    K16733 RACGAP1, Tum; Rac GTPase-activating protein 1
    K08773 RALBP1; RalA-binding protein 1
    K10360 MYO9; myosin IX
    K24353 UBXN11; UBX domain-containing protein 11
    K28947 ROPGAP1S; Rho GTPase-activating protein 1/2/3/4/5
    K28948 ROPGAP6_7, PHGAP; Rho GTPase-activating protein 6/7
    K28950 REN1; Rho GTPase-activating protein REN1
  Rho guanine nucleotide exchange factors (GEFs)
    K12330 ARHGEF1; Rho guanine nucleotide exchange factor 1
    K12791 ARHGEF2, GEF-H1; Rho guanine nucleotide exchange factor 2
    K20683 ARHGEF3_8; Rho guanine nucleotide exchange factor 3/8
    K05769 ARHGEF4_29, ASEF1_2; Rho guanine nucleotide exchange factor 4/29
    K20684 ARHGEF5; Rho guanine nucleotide exchange factor 5
    K05729 ARHGEF6, PIXA; Rho guanine nucleotide exchange factor 6
    K13710 ARHGEF7, PIXB; Rho guanine nucleotide exchange factor 7
    K20686 ARHGEF9; Rho guanine nucleotide exchange factor 9
    K16727 ARHGEF10; Rho guanine nucleotide exchange factor 10
    K12331 ARHGEF11; Rho guanine nucleotide exchange factor 11
    K07532 ARHGEF12, LARG; Rho guanine nucleotide exchange factor 12
    K16529 ARHGEF13; A-kinase anchor protein 13
    K20685 MCF2, ARHGEF14_21_22; guanine nucleotide exchange factor MCF2
    K20687 ARHGEF15; Rho guanine nucleotide exchange factor 15
    K20688 ARHGEF16; Rho guanine nucleotide exchange factor 16
    K20689 ARHGEF17; Rho guanine nucleotide exchange factor 17
    K21066 ARHGEF18; A-kinase anchor protein 18
    K20691 ARHGEF19, WGEF; Rho guanine nucleotide exchange factor 19
    K08810 TRIO; triple functional domain protein [EC:2.7.11.1]
    K15048 KALRN; kalirin [EC:2.7.11.1]
    K20690 ARHGEF25; Rho guanine nucleotide exchange factor 25
    K13744 ARHGEF26, SGEF; Rho guanine nucleotide exchange factor 26
    K07525 NGEF, EPHEXIN, ARHGEF27; neuronal guanine nucleotide exchange factor
    K21072 ARHGEF28; A-kinase anchor protein 28
    K17531 OBSCN, ARHGEF30; obscurin-RhoGEF [EC:2.7.11.1]
    K20704 ECT2, ARHGEF31; protein ECT2
    K20705 DNMBP, ARHGEF36, TUBA; dynamin-binding protein
    K20710 ARHGEF37; Rho guanine nucleotide exchange factor 37
    K20711 ARHGEF38; Rho guanine nucleotide exchange factor 38
    K23798 ARHGEF39; Rho guanine nucleotide exchange factor 39
    K24316 ARHGEF40; Rho guanine nucleotide exchange factor 40
    K20045 ITSN; intersectin
    K13708 DOCK1; dedicator of cytokinesis protein 1
    K12367 DOCK2; dedicator of cytokinesis protein 2
    K05727 DOCK3; dedicator of cytokinesis protein 3
    K17697 DOCK4; dedicator of cytokinesis protein 4
    K17707 DOCK5; dedicator of cytokinesis protein 5
    K21852 DOCK6_7_8; dedicator of cytokinesis protein 6/7/8
    K21853 DOCK9_10_11; dedicator of cytokinesis protein 9/10/11
    K27817 RAP1GDS1; Rap1 GTPase-GDP dissociation stimulator 1
    K27818 RIC8; synembryn
    K28415 DENND11; DENN domain-containing protein 11
    K28946 ROPGEF; Rop guanine nucleotide exchange factor
